Type: protein
Organism: Homo sapiens

Targets:
[this protein] is a component of U1 snRNP complex (complex). PMID 30765414
[this protein] is a component of U2 snRNP complex (complex). PMID 30765414
[this protein] is a component of U4/U6.U5 snRNP complex (complex). PMID 30765414

Regulator: SNRPG
Identifier: P62308
Protein name: Small nuclear ribonucleoprotein G